Reaction: Phosphate + Deoxyguanosine <-> Guanine + 2-Deoxy-D-ribose 1-phosphate (SABIO-RK)
Pathways: Metabolic pathways; Purine metabolism
KEGG Reaction: R01969
MetaNetX Reaction: MNXR146178

Homo sapiens: purine-nucleoside phosphorylase (EC 2.4.2.1), PNP (P00491). Source: Human erythrocyte purine nucleoside phosphorylase: molecular weight and physical properties. A Theorell-Chance catalytic mechanism (PMID 114517).
  - Deoxyguanosine + Phosphate => Guanine + 2-Deoxy-D-ribose 1-phosphate; tissue erythrocyte; rate law Theorell-Chance Bi Bi; pH 7, 25 °C; Km(Deoxyguanosine) 4.43e-05 M
Oryctolagus cuniculus: purine-nucleoside phosphorylase (EC 2.4.2.1). Source: Monomeric purine nucleoside phosphorylase from rabbit liver. Purification and characterization (PMID 1390).
  - Phosphate + Deoxyguanosine => 2-Deoxy-D-ribose 1-phosphate + Guanine; tissue liver; rate law Michaelis-Menten; pH 6.3, 40 °C; concentration(Deoxyguanosine) 0 to 0.0002 M, Km(Deoxyguanosine) 0.0001 M